Pseudomonas aeruginosa PA14 (BioModels MODEL2205090001): D-Alanine metabolism
Organism: Pseudomonas aeruginosa UCBPP-PA14
2 reactions and 4 genes.
The model assigns no subsystems; reactions are grouped by the KEGG pathway of their KEGG reaction, so a group may be only a fragment of its pathway.

1. Alanine racemase, EC 5.1.1.1
   L-Alanine <=> D-Alanine  (cytosol)
   Genes: PA14_65110 or PA14_69990

2. D-alanine-D-alanine ligase (reversible), EC 6.3.2.4
   2 D-Alanine + ATP <=> ADP + D-Alanyl-D-alanine + H+ + Phosphate  (cytosol)
   Genes: PA14_57320 or PA14_09600

Genes: PA14_57320, PA14_09600, PA14_65110, PA14_69990